(3S)-hydroxy-(9Z,12Z)-octadecadienoyl-CoA + NAD(+) = 3-oxo-(9Z,12Z)-octadecadienoyl-CoA + NADH + H(+)
Rhea reaction RHEA:84427

Left side:
- (3S)-hydroxy-(9Z,12Z)-octadecadienoyl-CoA [(S)-3-hydroxylinoleoyl-CoA(4−)]: CHEBI:233824; formula C39H62N7O18P3S, charge -4; SMILES CCCCC/C=C\C/C=C\CCCCC[C@H](O)CC(=O)SCCNC(=O)CCNC(=O)[C@H](O)C(C)(C)COP(=O)([O-])OP(=O)([O-])OC[C@H]1O[C@@H](n2cnc3c(N)ncnc32)[C@H](O)[C@@H]1OP(=O)([O-])[O-]
- NAD(+) [NAD(1−)]: CHEBI:57540; formula C21H26N7O14P2, charge -1; SMILES NC(=O)c1ccc[n+]([C@@H]2O[C@H](COP(=O)([O-])OP(=O)([O-])OC[C@H]3O[C@@H](n4cnc5c(N)ncnc54)[C@H](O)[C@@H]3O)[C@@H](O)[C@H]2O)c1
Right side:
- 3-oxo-(9Z,12Z)-octadecadienoyl-CoA [(9Z,12Z)-3-oxolinoleoyl-CoA(4−)]: CHEBI:74013; formula C39H60N7O18P3S, charge -4; SMILES CCCCC/C=C\C/C=C\CCCCCC(=O)CC(=O)SCCNC(=O)CCNC(=O)[C@H](O)C(C)(C)COP(=O)([O-])OP(=O)([O-])OC[C@H]1O[C@@H](n2cnc3c(N)ncnc32)[C@H](O)[C@@H]1OP(=O)([O-])[O-]
- NADH [NADH(2−)]: CHEBI:57945; formula C21H27N7O14P2, charge -2; SMILES NC(=O)C1=CN([C@@H]2O[C@H](COP(=O)([O-])OP(=O)([O-])OC[C@H]3O[C@@H](n4cnc5c(N)ncnc54)[C@H](O)[C@@H]3O)[C@@H](O)[C@H]2O)C=CC1
- H(+) [hydron]: CHEBI:15378; formula H, charge 1; SMILES [H+]
Reaction SMILES (left to right): CCCCC/C=C\C/C=C\CCCCC[C@H](O)CC(=O)SCCNC(=O)CCNC(=O)[C@H](O)C(C)(C)COP(=O)([O-])OP(=O)([O-])OC[C@H]1O[C@@H](N2C=NC3=C2N=CN=C3N)[C@H](O)[C@@H]1OP(=O)([O-])[O-].NC(=O)C1=CC=C[N+]([C@@H]2O[C@H](COP(=O)([O-])OP(=O)([O-])OC[C@H]3O[C@@H](N4C=NC5=C4N=CN=C5N)[C@H](O)[C@@H]3O)[C@@H](O)[C@H]2O)=C1>>CCCCC/C=C\C/C=C\CCCCCC(=O)CC(=O)SCCNC(=O)CCNC(=O)[C@H](O)C(C)(C)COP(=O)([O-])OP(=O)([O-])OC[C@H]1O[C@@H](N2C=NC3=C2N=CN=C3N)[C@H](O)[C@@H]1OP(=O)([O-])[O-].NC(=O)C1=CN([C@@H]2O[C@H](COP(=O)([O-])OP(=O)([O-])OC[C@H]3O[C@@H](N4C=NC5=C4N=CN=C5N)[C@H](O)[C@@H]3O)[C@@H](O)[C@H]2O)C=CC1.[H+]
Status: preliminary, chemically balanced.
Gene Ontology function: GO:0016509 long-chain (3S)-3-hydroxyacyl-CoA dehydrogenase (NAD+) activity
Comment: Inferred from experimental evidence in parent RHEA:52656.
Specific form of: a long-chain (3S)-3-hydroxy fatty acyl-CoA + NAD(+) = a long-chain 3-oxo-fatty acyl-CoA + NADH + H(+) (RHEA:52656)

Enzymes curated in Swiss-Prot (4 proteins, 4 organisms):
- Homo sapiens (Human): HADHA, Trifunctional enzyme subunit alpha, mitochondrial (P40939; physiological direction left-to-right; curator inference; PMID:1550553, PMID:38372965, PMID:8163672, PMID:8651282)
- Mus musculus (Mouse): Hadha, Trifunctional enzyme subunit alpha, mitochondrial (Q8BMS1; physiological direction left-to-right; by similarity)
- Rattus norvegicus (Rat): Hadha, Trifunctional enzyme subunit alpha, mitochondrial (Q64428; physiological direction left-to-right; by similarity)
- Sus scrofa (Pig): HADHA, Trifunctional enzyme subunit alpha, mitochondrial (Q29554; physiological direction left-to-right; by similarity)

Literature: PMID:26474213
